Reaction: 2-hydroxy-4-methylthiobutyrate (MNXM1093396) + NAD(+) (MNXM8) = NADH (MNXM10) + 4-methylsulfanyl-2-oxobutanoate (MNXM276)
Not balanced or not checked.
Compounds:
- 2-hydroxy-4-methylthiobutyrate (MNXM1093396; biggM:mthb)
- NAD(+) (MNXM8; chebi:57540), C21H26N7O14P2, charge -1, SMILES NC(=O)C1=CC=C[N+]([C@@H]2O[C@H](COP(=O)([O-])OP(=O)([O-])OC[C@H]3O[C@@H](N4C=NC5=C4N=CN=C5N)[C@H](O)[C@@H]3O)[C@@H](O)[C@H]2O)=C1
- NADH (MNXM10; chebi:57945), C21H27N7O14P2, charge -2, SMILES NC(=O)C1=CN([C@@H]2O[C@H](COP(=O)([O-])OP(=O)([O-])OC[C@H]3O[C@@H](N4C=NC5=C4N=CN=C5N)[C@H](O)[C@@H]3O)[C@@H](O)[C@H]2O)C=CC1
- 4-methylsulfanyl-2-oxobutanoate (MNXM276; chebi:16723), C5H7O3S, charge -1, SMILES CSCCC(=O)C(=O)[O-]

The same reaction in each source database:
- BiGG: Nicotinamide adenine dinucleotide + 2-hydroxy-4-methylthiobutyrate = H+ + Nicotinamide adenine dinucleotide - reduced + 2-keto-4-methylthiobutyrate

Names: 4-Methylthio-2-oxobutanoate reductase

Source identifiers: BiGG MTOBR_c
MetaNetX MNXR159727
